A KEGG ortholog group

Reactions catalysed
  (S)-Limonene + [Reduced NADPH---hemoprotein reductase] + Oxygen <=> (-)-trans-Isopiperitenol + [Oxidized NADPH---hemoprotein reductase] + H2O (R02469)

Pathways
  Monoterpenoid biosynthesis (map00902)
  Biosynthesis of secondary metabolites (map01110)

Functional classification
  KEGG Orthology (KO) > Brite Hierarchies > Protein families: metabolism > Cytochrome P450
  Enzymes > 1. Oxidoreductases > 1.14  Acting on paired donors, with incorporation or reduction of molecular oxygen > 1.14.14  With reduced flavin or flavoprotein as one donor, and incorporation of one atom of oxygen into the other donor > 1.14.14.99  this ortholog
  Cytochrome P450 > Cytochrome P450, plant type > CYP71 family

The ortholog described above: (S)-limonene 3-monooxygenase
KEGG ortholog K15089
Symbol: CYP71D13_15_95
EC: 1.14.14.99

Cross-references
  GO: 0018674

References
  Schalk M and Croteau R. A single amino acid substitution (F363I) converts the regiochemistry of the spearmint (-)-limonene hydroxylase from a C6- to a C3-hydroxylase. Proc Natl Acad Sci U S A 97:11948-53 (2000) doi:10.1073/pnas.97.22.11948
  Wust M et al. Hydroxylation of limonene enantiomers and analogs by recombinant (-)-limonene 3- and 6-hydroxylases from mint (Mentha) species: evidence for catalysis within sterically constrained active sites. Arch Biochem Biophys 387:125-36 (2001) doi:10.1006/abbi.2000.2248
  Lucker J et al. Metabolic engineering of monoterpene biosynthesis: two-step production of (+)-trans-isopiperitenol by tobacco. Plant J 39:135-45 (2004) PMID:15200648 [CYP71D95]
